Organism: Homo sapiens

Steps, following the curated links (steps without a link are placed after those that make their inputs):

(1) FFAR1 binds fatty acids
Free fatty acid receptor 1 (FFAR1), also known as GPR40, is a G-protein coupled receptor located in the plasma membrane of pancreatic beta cells. FFAR1/GPR40 binds medium and long chain free fatty acids (free fatty acids having more than 12 carbon groups).
Inputs: FFAR1 [plasma membrane] + FFAR1 ligands [extracellular region]
Outputs: FFAR1:fatty acid [plasma membrane]
Enzyme or catalyst: FFAR1 [plasma membrane], bioactive lipid receptor activity
Where:
  FFAR1 ligands = any of PALM, pentadecanoate, OLEA, DDCX
  PALM = hexadecanoate
  OLEA = oleate
  DDCX = dodecanoate
  FFAR1:fatty acid = complex of FFAR1, FFAR1 ligands
Evidence (PubMed): 12565875, 18606873, 12629551, 19401434, 17101212, 16289108, 19758793, 12496284
Next: step 2

(2) FFAR1:FFAR1 ligands activate Gq
FFAR1 (GPR40) is a G-protein coupled receptor. Based on studies with inhibitors of G proteins such as pertussis toxin FFAR1 is believed to signal through Gq/11. Binding of free fatty acids by FFAR1 activates the heterotrimeric Gq complex, which then activates Phospholipase C. From experiments in knockout mice it is estimated that signaling through FFAR1 is responsible for about 50% of the augmentation of insulin secretion produced by free fatty acids. The rest of the augmentation is due to metabolism of the free fatty acids within the pancreatic beta cell.
Inputs: GTP [cytosol] + G-alpha(q)11,14,15,Q:GDP:G-beta:G-gamma [plasma membrane]
Outputs: GDP [cytosol] + G-alpha(q)11,14,15,Q:G-beta:G-gamma [plasma membrane]
Enzyme or catalyst: FFAR1:fatty acid [plasma membrane], guanyl-nucleotide exchange factor activity
Where:
  G-alpha(q)11,14,15,Q:GDP:G-beta:G-gamma = complex of G-alpha(q)11,14,15,Q:GDP, G-beta:G-gamma
  G-alpha(q)11,14,15,Q:GDP = complex of GDP, G(q) alpha 11,14,15,Q
  G(q) alpha 11,14,15,Q = any of GNA11, GNA14, GNA15, GNAQ
  G-beta:G-gamma = complex of Guanine nucleotide-binding protein gamma subunit, Guanine nucleotide-binding protein beta subunit
  G-alpha(q)11,14,15,Q:G-beta:G-gamma = complex of G-beta:G-gamma, G-alpha(q) 11,14,15,Q:GTP
  G-alpha(q) 11,14,15,Q:GTP = complex of GTP, G(q) alpha 11,14,15,Q
Evidence (PubMed): 17130640, 18606873, 16081037, 17101212, 17395749, 19398560, 18827341, 15914509, 12496284
Next: step 3

(3) Gq alpha:G beta:G gamma dissociates to Gq alpha:GTP and G beta:G gamma
In the non-activated state heterotrimeric G proteins exist at membranes as heterotrimeric complexes of alpha, beta, and gamma subunits, with the alpha subunit bound to GDP. Upon activation by a receptor coupled to the heterotrimer, exchange of GDP for GTP by the Gq alpha subunit causes the alpha subunit to lose affinity for the beta and gamma subunits. The alpha subunit with bound GTP then dissociates from the beta and gamma subunits.
Inputs: G-alpha(q)11,14,15,Q:G-beta:G-gamma
Outputs: G-beta:G-gamma + G-alpha(q) 11,14,15,Q:GTP
Location: plasma membrane
Enzyme or catalyst: G-alpha(q)11,14,15,Q:G-beta:G-gamma, G protein activity (active unit: G(q) alpha 11,14,15,Q) (EC 3.6.5.2, 3.6.5.1)
Evidence (PubMed): 16339447, 16242307, 19212142, 15448129, 17962409, 17095603
Follows, from another pathway: Muscarinic Acetylcholine Receptor M3 activates Gq
Next: step 4

(4) Gq alpha activates Phospholipase C beta
The Gq alpha:GTP complex activates Phospholipase C beta-1 through protein interaction (inferred from homologues in Bos taurus). The activation by Gq alpha is insensitive to pertussis toxin whilst activation of PLC beta by the G beta-gamma complex is sensitive to pertussis toxin.
Inputs: G-alpha(q) 11,14,15,Q:GTP [plasma membrane] + PLC beta1,2,3 [cytosol]
Outputs: PLC beta1,2,3:G-alpha(q):GTP [plasma membrane]
Enzyme or catalyst: G-alpha(q) 11,14,15,Q:GTP [plasma membrane], phospholipase activator activity (active unit: G(q) alpha 11,14,15,Q)
Where:
  PLC beta1,2,3 = any of PLCB1, PLCB2, PLCB3
  PLC beta1,2,3:G-alpha(q):GTP = complex of G-alpha(q) 11,14,15,Q:GTP, PLC beta1,2,3
Evidence (PubMed): 1846707, 11588141, 17900700
Next: step 5

(5) Activated Phospholipase C beta-1 hydrolyzes 1-Phosphatidyl-D-myo-inositol 4,5-bisphosphate
Phospholipase C beta-1 associated with the G(q) complex in the plasma membrane catalyzes the hydrolysis of 1-Phosphatidyl-D-myo-inositol 4,5-bisphosphate to yield D-myo-Inositol 1,4,5-trisphosphate and 1,2-Diacylglycerol.
Inputs: PIP2 [plasma membrane] + H2O [cytosol]
Outputs: DAG [plasma membrane] + IP3 [cytosol] + H+ [cytosol]
Enzyme or catalyst: PLC beta1,2,3:G-alpha(q):GTP [plasma membrane], C-type glycerophospholipase activity (active unit: PLC beta1,2,3) (EC 3.1.4.3)
Where:
  PIP2 = 1-phosphatidyl-1D-myo-inositol 4,5-bisphosphate(5-)
  DAG = 1,2-diacyl-sn-glycerol
  IP3 = 1D-myo-inositol 1,4,5-trisphosphate(6-)
Evidence (PubMed): 11588141, 2841328
Leads on, in another pathway, to: Diacylgycerol activates Protein kinase C, alpha type; IP3 binds to the IP3 receptor, opening the endoplasmic reticulum Ca2+ channel

(6) FFAR1 binds rosiglitazone
Free fatty acid receptor 1 (FFAR1, aka GR40) is a G-protein coupled receptor that plays an important role in glucose homeostasis. Fatty acid binding to FFAR1 increases glucose-stimulated insulin secretion. FFA1 is found in high concentrations in the pancreas and the brain.
Both preclinical and clinical studies have demonstrated that activation of FFAR1 improves glycaemic control by stimulating glucose-dependent insulin secretion. Rosiglitazone is an anti-diabetic drug of the thiazolidinedione class. Like other thiazolidinediones, rosiglitazone acts via activation of peroxisome proliferator-activated receptors (PPARs), specifically PPARγ. FFAR1 has also been shown to mediate responses to antidiabetic drugs of the thiazolidinedione class (Kotarsky et al. 2003).
Attempts to develop new FFAR1 agonists have so far been unsuccessful (Governa et al. 2021). Fasiglifam (TAK-875) was a novel antidiabetic drug (Yabuki et al. 2013) but phase 3 clinical trials were terminated due to potential liver toxicity (Otieno et al. 2018).
Inputs: FFAR1 [plasma membrane] + rosiglizole [extracellular region]
Outputs: FFAR1:rosiglitazone [plasma membrane]
Where:
  rosiglizole = rosiglitazone [Guide to Pharmacology:1056]
  FFAR1:rosiglitazone = complex of FFAR1, rosiglizole
Evidence (PubMed): 12565875, 24130766, 33771587, 28206647

Members (8): FFAR1, GNA11, GNA14, GNA15, GNAQ, PLCB1, PLCB2, PLCB3

Pathway: Fatty Acids bound to GPR40 (FFAR1) regulate insulin secretion
Reactome R-HSA-434316; GO: positive regulation of insulin secretion (GO:0032024)

Parent pathway: Free fatty acids regulate insulin secretion

Fatty acids augment the glucose triggered secretion of insulin through two mechanisms: intracellular metabolism and activation of FFAR1 (GPR40), a G-protein coupled receptor. Based on studies with inhibitors of G proteins such as pertussis toxin FFAR1 is believed to signal through Gq/11. Binding of free fatty acids by FFAR1 activates the heterotrimeric Gq complex which then activates Phospholipase C, producing inositol 1,4,5-trisphosphate and eventually causing the release of intracellular calcium into the cytosol. From experiments in knockout mice it is estimated that signaling through FFAR1 is responsible for about 50% of the augmentation of insulin secretion produced by free fatty acids.
Evidence (PubMed): 12565875, 18606873, 12629551, 19401434, 17101212, 16289108, 19758793, 12496284